Target: ADCY9
Organism: Homo sapiens
Identifier: O60503
Protein name: Adenylate cyclase type 9

Regulation collected from pathway and interaction resources:
- GNAS (Neuroendocrine secretory protein 55) activates ADCY9 [ACSN, CellTalkDB, EMBRACE, Fantom5, KEGG-MEDICUS, SIGNOR, STRING, Wang, iTALK; PMID 21406690, 9228084, 32196115, 29292367]
- GNAS (Protein ALEX) activates ADCY9 [ACSN, CellTalkDB, EMBRACE, Fantom5, KEGG-MEDICUS, SIGNOR, STRING, Wang, iTALK; PMID 21406690, 9228084, 32196115, 29292367]
- GNAS (Guanine nucleotide-binding protein G(s) subunit alpha isoforms short) activates ADCY9 [ACSN, CellTalkDB, EMBRACE, Fantom5, KEGG-MEDICUS, SIGNOR, STRING, Wang, iTALK; PMID 21406690, 9228084, 32196115, 29292367]
- GNAS (Guanine nucleotide-binding protein G(s) subunit alpha isoforms XLas) activates ADCY9 [ACSN, CellTalkDB, EMBRACE, Fantom5, KEGG-MEDICUS, SIGNOR, STRING, Wang, iTALK; PMID 21406690, 9228084, 32196115, 29292367]
- GNAI2 (Guanine nucleotide-binding protein G(i) subunit alpha-2) inhibits ADCY9 [CellTalkDB, EMBRACE, Fantom5, KEGG-MEDICUS, STRING, Wang, iTALK; PMID 32196115]
- Signalling regulators without a cited paper, each activates ADCY9: EDN1, EDNRA, GNAL, PRKCE [Wang]
- Signalling regulators without a cited paper, each inhibits ADCY9: GNAI1, GNAI3, GNAO1 [KEGG-MEDICUS, Wang]; GNAZ [Wang]
- AR (Androgen receptor) regulates transcription of ADCY9 [HTRIdb; PMID 20610535]
- MYC (Myc proto-oncogene protein) induces transcription of ADCY9 [DoRothEA-A, HTRI, HTRIdb, RegNetwork, TRED, DoRothEA confidence A; PMID 12747840]
- TP73 (Tumor protein p73) regulates transcription of ADCY9 [HTRIdb; PMID 21245298]

Intercellular roles and location: cell surface, cell surface enzyme, intracellular, plasma membrane, receptor, transmembrane